OCLN (occludin)
Signalling relations curated in SPIKE. Organism: Homo sapiens.

Upstream: ATM regulates (effect not stated) OCLN by phosphorylation [Matsuoka 2007, PMID 17525332]
Interacts with: GJB1 (IP) [PMID 16189514]; SNW1 (Y2H) [PMID 16616143]; CSNK1E [PMID 16616143]; CSNK1A1 [PMID 16616143]; ULK1 (Y2H) [PMID 16616143]